Application of Sensitivity Analysis to Discover Potential Molecular Drug Targets
Application of Sensitivity Analysis to Discover Potential Molecular Drug Targets. Malgorzata Kardynska, et al. Int J Mol Sci. 2022 Jun;23(12):6604. PMC9223434, F7

Schematic diagram of the IFN--induced JAK/STAT signaling pathway model. and represent unknown active and inactive phosphatases, respectively, hypothesized in the model [].

Candidate Homo sapiens genes, from OCR of the figure and alias matching: IRF9, STAT2, STAT1, IFNAR1, IFNAR2, IRF1, TAP1
